Reaction: 3 diphosphate (MNXM11) + N-[(5S)-5-amino-5-carboxypentanoyl]-L-cysteinyl-D-valine (MNXM1758) + 3 H(+) (MNXM1) + 3 AMP (MNXM728294) = L-2-aminoadipate (MNXM1368894) + L-valine (MNXM199) + 3 ATP (MNXM3) + L-cysteine (MNXM738068) + H2O (WATER)
Mass and charge balanced.

The same reaction in each source database:
- KEGG: L-2-Aminoadipate + L-Valine + L-Cysteine + 3 ATP + H2O <=> delta-(L-2-Aminoadipyl)-L-cysteinyl-D-valine + 3 AMP + 3 Diphosphate
- MetaCyc: L-2-aminoadipate + L-cysteine + L-valine + 3 ATP + H2O => 3 H+ + N-[(5S)-5-amino-5-carboxypentanoyl]-L-cysteinyl-D-valine + 3 AMP + 3 diphosphate
- Rhea: L-2-aminoadipate + L-valine + L-cysteine + 3 ATP + H2O = N-[(5S)-5-amino-5-carboxypentanoyl]-L-cysteinyl-D-valine + 3 AMP + 3 diphosphate + 3 H(+)
- ModelSEED: H2O + 3 ATP + L-Cysteine + L-Valine + L-2-Aminoadipate = 3 PPi + 3 AMP + 6 H+ + ACV

Names: L-2-aminohexanedioate:L-cysteine:L-valine ligase (AMP-forming, valine-inverting); ACV synthetase; L-2-aminohexanedioate:L-cysteine:L-valine ligase (AMP-forming,; L-alpha-aminoadipyl-cysteinyl-valine synthetase; L-delta-(alpha-aminoadipoyl)-L-cysteinyl-D-valine synthetase; N-(5-amino-5-carboxypentanoyl)-L-cysteinyl-D-valine synthase; R04870; valine-inverting); 6.3.2.26-RXN.v
EC numbers: 6.3.2.26 (N-(5-amino-5-carboxypentanoyl)-L-cysteinyl-D-valine synthase)
Source identifiers: KEGG R04870, MetaCyc 6.3.2.26-RXN, Rhea 23196, ModelSEED rxn03326, ModelSEED rxn19004
MetaNetX MNXR109179
